Organism: Homo sapiens
Source: HPA subcellular, location

Members (317):
ACACA, AFF4, AGER, AKNA, AKR1C2, AKR1C3, AKR1C4, ALDOC, ALG1, ALG1L2, ALX3, ANKEF1, ANKRD1, ANKRD40, ANKS6, APEX2, ARHGAP32, ASB2, ATOSB, ATP5MJ, B3GNT9, B3GNTL1, BAMBI, BCAM, BCAR1, BCL11B, BCL2L1, BCL9L, BEND4, BEND7, BIRC2, BNC2, BORA, BTBD10, C2orf81, CACNG6, CAMK4, CARF, CASP7, CC2D1A, CCDC127, CCDC34, CCR2, CD48, CDCA7L, CDK7, CEMIP, CFAP36, CFAP73, CFAP97
CHCHD1, CHD1, CLHC1, CLUH, CNTNAP5, COA4, COIL, CRIPT, CRPPA, CRX, CSNK2B, CTSV, CTTNBP2NL, DAB2, DCAF1, DCAF10, DCLRE1A, DDX46, DEAF1, DEPDC1, DKC1, DMXL1, DNAAF9, DQX1, DSN1, DUSP11, ECM2, EEF1B2, EEF1D, EFHD1, EIF4E3, EN2, ERICH1, ERICH2, ESRRA, EXOSC8, FADS3, FAM111A, FAM76B, FBL, FBLIM1, FBLL1, FGF14, FHIT, FKBP5, FKBP6, FOXA1, FOXJ2, FOXK1, FOXL2NB
FOXQ1, GAB1, GAR1, GARIN5A, GASK1B, GFPT1, GGT5, GINM1, GRINA, GTF3C3, HDGFL1, HEATR1, HECW1, HERC4, HEXD, HEYL, HOXB5, INO80C, INPP5J, IP6K1, IP6K2, JAZF1, KBTBD2, KDM4A, KDM5D, KIF7, KLHL35, KMT5B, KXD1, LARP4, LBR, LENG9, LEO1, LIPA, LRP12, LRRC26, LRRC47, LSM7, MALT1, MAP3K14, METTL5, MLLT1, MON2, MRI1, MRPL23, MSH5, MUS81, MYRIP, N4BP1, NFIB
NFIC, NFKBIE, NHEJ1, NKD1, NKX1-1, NKX1-2, NOLC1, NONO, NOP56, NOP58, NR4A1, NUAK1, NUSAP1, OGDHL, OMD, OPLAH, ORC6, OTP, OTUD5, PAF1, PAGE1, PAK6, PARS2, PCP4, PDZD8, PELO, PEX14, PHAF1, PHF21B, PLRG1, POLR1A, POLR1B, POLR1C, POLR1E, POLR1F, POLR1G, POLR1H, POLR2F, POLR2K, PRDM10, PRMT7, PSPC1, PXMP4, RAE1, RBFOX1, RBM46, RBMS2, RCAN3, RERG, RGS19
RGS22, RIMKLA, RNF212B, RNMT, RPAIN, RPL21, RPL23A, RREB1, RSAD2, RSRC2, SAMD14, SAP30L, SEC24A, SESN1, SGMS1, SIGIRR, SIMC1, SIRT1, SMAD7, SMARCA4, SMARCA5, SMARCB1, SMUG1, SOWAHB, SP140, SPANXN2, SPANXN3, SPATA2, SPATA31F1, SPECC1, SPNS1, ST6GAL2, STAG2, STOX1, SUCO, SUPT16H, SUPT20H, SYT8, SYTL3, TAF1C, TAF4B, TAX1BP3, TBC1D9B, TBCK, TBX20, TCOF1, TERF1, TEX9, TFCP2L1, THYN1
TIAM2, TIMM13, TMEM120B, TMEM131L, TMEM143, TMEM177, TMEM212, TMEM31, TMEM50B, TMEM62, TMEM79, TMOD2, TOP1, TOX, TRAF3IP1, TRAF4, TRERF1, TRIM41, TRIM61, TSPAN6, TTC8, TTF1, UBD, UBE2N, UBE2NL, UBTF, URB1, USO1, USP35, USP44, USP51, UTP4, VENTX, VGLL4, WDR33, WDR76, WNT5A, YY1, YY1AP1, ZBED5, ZBTB37, ZC3H12B, ZFHX2, ZFHX4, ZKSCAN2, ZNF112, ZNF117, ZNF142, ZNF154, ZNF174
ZNF280C, ZNF33A, ZNF33B, ZNF385B, ZNF415, ZNF419, ZNF575, ZNF586, ZNF660, ZNF689, ZNF728, ZNF75A, ZNF773, ZNF880, ZNRF2, ZSCAN25, ZSWIM3

Category: Nucleoli fibrillar center